MNXR119331: ent-sandaracopimaradiene 3-hydroxylase

Reaction: ent-sandaracopimaradien-3beta-ol (MNXM145668) + an oxidized flavin (MNXM729100) + H2O (WATER) = a reduced flavin (MNXM728238) + O2 (MNXM735438) + ent-sandaracopimara-8(14),15-diene (MNXM736447)
Not balanced or not checked.
Compounds:
- ent-sandaracopimaradien-3beta-ol (MNXM145668; chebi:78255), C20H32O, charge 0, SMILES C=C[C@@]1(C)C=C2CC[C@@H]3C(C)(C)[C@H](O)CC[C@@]3(C)[C@@H]2CC1
- an oxidized flavin (MNXM729100; chebi:60531), C12H8N4O2*, charge -1, SMILES [*]N1C2=CC(C)=C(C)C=C2N=C2C(=O)[N-]C(=O)N=C21
- H2O (WATER; mnx:WATER), H2O, charge 0, SMILES [H]O[H]
- a reduced flavin (MNXM728238; chebi:62787), C12H11N4O2*, charge 0, SMILES [*]N1C2=CC(C)=C(C)C=C2NC2=C1NC(=O)NC2=O
- O2 (MNXM735438; chebi:15379), O2, charge 0, SMILES O=O
- ent-sandaracopimara-8(14),15-diene (MNXM736447; chebi:50061), C20H32, charge 0, SMILES C=C[C@@]1(C)C=C2CC[C@@H]3C(C)(C)CCC[C@@]3(C)[C@@H]2CC1
EC numbers: 1.14.14.70 (ent-sandaracopimaradiene 3-hydroxylase)

The same reaction in each source database:
- MetaCyc RXN-15379: ent-sandaracopimaradiene + a reduced [NADPH-hemoprotein reductase] + dioxygen => ent-sandaracopimaradien-3beta-ol + an oxidized [NADPH-hemoprotein reductase] + H2O
